gramine biosynthesis

Organisms with evidence: Hordeum vulgare
Source: MetaCyc

Identifier: PWY-5467
Pathway class: Indole Alkaloid Biosynthesis
Expected taxonomic range: commelinids
Expected taxonomic range: commelinids

Reactions in order:
1. L-tryptophan => 3-(aminomethyl)indole (RXN-8685)
   no enzyme is linked to this step in the database
2. S-adenosyl-L-methionine + 3-(aminomethyl)indole => (1H-indol-3-yl)-N-methylmethanamine + S-adenosyl-L-homocysteine + H+ (EC 2.1.1.-; RXN-8686)
   enzyme: 3-aminomethylindole N-methyltransferase [Hordeum vulgare], encoded by NMT (Q96565); inhibited by phosphate, carbonate
3. S-adenosyl-L-methionine + (1H-indol-3-yl)-N-methylmethanamine => gramine + S-adenosyl-L-homocysteine + H+ (EC 2.1.1.-; RXN-8687)
   enzyme: N-methyl-3-aminomethylindole N-methyltransferase [Hordeum vulgare], encoded by NMT (Q96565); inhibited by carbonate, phosphate

Genes (1): NMT
